Pathway: pentose phosphate pathway
Organism: Thermoanaerobacter sp. (strain X514)

Class: Carbohydrate degradation

Sub-pathway: D-glyceraldehyde 3-phosphate and beta-D-fructose 6-phosphate from D-ribose 5-phosphate and D-xylulose 5-phosphate (non-oxidative stage)
Step 2 of 3: Transaldolase, gene tal (Teth514_1110), UniProt B0K6D2, EC 2.2.1.2
  D-sedoheptulose 7-phosphate + D-glyceraldehyde 3-phosphate = D-erythrose 4-phosphate + beta-D-fructose 6-phosphate [RHEA:17053]
  Location: Cytoplasm
  Evidence for the pathway: by sequence model
